Reaction catalysed:
- lithocholoyl-CoA + cholate = choloyl-CoA + lithocholate
- deoxycholoyl-CoA + cholate = choloyl-CoA + deoxycholate
Rhea reactions: lithocholoyl-CoA + cholate = choloyl-CoA + lithocholate (RHEA:49432); deoxycholoyl-CoA + cholate = choloyl-CoA + deoxycholate (RHEA:49436)
Pathways recorded on its proteins:
- Lipid metabolism; bile acid biosynthesis (2)

Swiss-Prot proteins (2 in 1 organisms):
- Clostridium scindens (strain JCM 10418 / VPI 12708): baiF (P19413), baiK (B4YST4)

This is EC 2.8.3.25, bile acid CoA-transferase.
Other names: bile acid coenzyme A transferase
Class: Transferases (EC 2.-.-.-) > Transferring sulfur-containing groups (EC 2.8.-.-) > CoA-transferases (EC 2.8.3.-)
Comments:
- The enzyme, characterized from the gut bacterium Clostridium scindens, catalyzes the last step in bile acid 7alpha-dehydroxylation, the removal of the CoA moiety from the products.
- By using a transferase rather than hydrolase, the bacteria conserve the thioester bond energy, saving ATP molecules.
- The enzyme has a broad substrate specificity and can use multiple acceptors, including allocholate, ursodeoxycholate, and beta-muricholate.
- Formerly EC 3.1.2.26.
